aldh5a1 (ZFIN:ZDB-GENE-070228-2)
Organism: Danio rerio
Type: Gene Ontology causal activity model

Annotated activities:
- aldh5a1 has NAD binding [sequence similarity: GO_REF:0000024]
- aldh5a1 acts causally upstream of or within GABA catabolic process [sequence similarity: GO_REF:0000024]
- aldh5a1 acts causally upstream of or within galactosylceramide metabolic process [sequence similarity: GO_REF:0000024]
- aldh5a1 acts causally upstream of or within short-chain fatty acid metabolic process [sequence similarity: GO_REF:0000024]
- aldh5a1 has succinate-semialdehyde dehydrogenase (NAD+) activity [sequence similarity: GO_REF:0000024]
Other statements:
- aldh5a1 (located in mitochondrion) [sequence similarity: GO_REF:0000024]